# ARHGAP24
Type: protein
Organism: Homo sapiens
Identifier: Q8N264
Protein name: Rho GTPase-activating protein 24

Curated causal relations that act on it:
ROCK1 (Rho-associated protein kinase 1) up-regulates the activity of ARHGAP24 by phosphorylation at Thr576 (NSCRSSTtTCPEQDF), Ser402 (LSGSKTNsPKNSVHK), Thr452 (GLEKTQTtPNGSLQA), Ser437 (SGIVTNGsFSSSNAE), Ser413 (SVHKLDVsRSPPLMV), Ser391 (RSSMNNGsPTALSGS), Thr577 (SCRSSTTtCPEQDFF), Thr575 (SNSCRSStTTCPEQD), Ser573 (ENSNSCRsSTTTCPE), Ser415 (HKLDVSRsPPLMVKK), Ser574 (NSNSCRSsTTTCPEQ).
  Evidence (PMID 16862148; Homo sapiens, HEK-293 cell): ROCK phosphorylates FilGAP, and this phosphorylation stimulates its RacGAP activity and is a requirement for FilGAP-mediated bleb formation.   As shown in Fig. 5b, ROCK stimulated the incorporation of phosphate into FilGAP. We identified seven potential phosphorylation sites in FilGAP that was isolated by preparative SDS–PAGE and subjected to trypsin digestion and mass spectrometry: Ser 391, Ser 402, Ser 413, Ser 415, Ser 437, Thr 452, and a cluster of serine and threonine residues (SSTTT) at position 573–577 (see Supplementary Information, Table S2).
  Evidence (PMID 16862148; Homo sapiens): ROCK phosphorylates FilGAP, and this phosphorylation stimulates its RacGAP activity and is a requirement for FilGAP-mediated bleb formation.   As shown in Fig. 5b, ROCK stimulated the incorporation of phosphate into FilGAP. We identified seven potential phosphorylation sites in FilGAP that was isolated by preparative SDS PAGE and subjected to trypsin digestion and mass spectrometry: Ser 391, Ser 402, Ser 413, Ser 415, Ser 437, Thr 452, and a cluster of serine and threonine residues (SSTTT) at position 573 577 (see Supplementary Information, Table S2).

ROCK1 (Rho-associated protein kinase 1) up-regulates ARHGAP24 by phosphorylation.
  Evidence (PMID 16862148; Homo sapiens): Rock phosphorylates filgap, and this phosphorylation stimulates its racgap activity and is a requirement for filgap-mediated bleb formation